Regulon: TrpR regulon
Species: Shewanella putrefaciens CN-32
Database: RegPrecise 3
Biological process: Aromatic amino acid metabolism
Effector: Tryptophan
Regulator family: TrpR
Regulator locus tag: Sputcn32_2737
Regulog: TrpR - Shewanellaceae
Regulator type: Transcription factor
Regulation mode: repressor
Size: 3 genes in 2 operons
Method: comparative genomics reconstruction; positions are relative to the first gene's start codon

Regulated operons:
- aroF-tyrA. Site: TGTAATGGTGTAGCGTTACA at -125 (score 6.5). Genes: aroF (Sputcn32_1172): 2-keto-3-deoxy-D-arabino-heptulosonate-7-phosphate synthase (EC 2.5.1.54); tyrA (Sputcn32_1173): Chorismate mutase I (EC 5.4.99.5) / Cyclohexadienyl dehydrogenase (EC 1.3.1.12)(EC 1.3.1.43).
- trpR. Sites: TGTAATGAAGAAGCGTAACA at -89 (score 5); TGTAATGCTTTAACAGTAGT at -32 (score 5.9). Genes: trpR (Sputcn32_2737): Trp operon repressor.
